# (R)-(Homo)2-citrate
KEGG compound C16583
Also called: (R)-2-Hydroxy-1,2,5-pentanetricarboxylate; (R)-2-Hydroxy-1,2,5-pentanetricarboxylic acid

## Properties
  Formula: C8H12O7
  Exact mass: 220.0583
  Mol weight: 220.18

## Reactions
  2-Oxoadipate + Acetyl-CoA + H2O <=> (R)-(Homo)2-citrate + CoA (R08331, EC 2.3.3.-)
  (R)-(Homo)2-citrate <=> (-)-threo-Iso(homo)2-citrate (R10391, EC 4.2.1.114)
  (R)-(Homo)2-citrate <=> cis-(Homo)2-aconitate + H2O (R10392, EC 4.2.1.114)

## Pathways
  Methane metabolism (map00680)
  Metabolic pathways (map01100)
  Microbial metabolism in diverse environments (map01120)
  2-Oxocarboxylic acid metabolism (map01210)
  Biosynthesis of cofactors (map01240)

## Modules
  2-Oxocarboxylic acid chain extension, 2-oxoglutarate => 2-oxoadipate => 2-oxopimelate => 2-oxosuberate (M00608)

## Cross-references
  PubChem: 51090911
  ChEBI: 72694
  NIKKAJI: J2.803.990E
